Compound: Vinylidene fluoride
KEGG compound C19547
Also called: 1,1-Difluoroethene

Properties
- Formula: C2H2F2
- Exact mass: 64.0125
- Mol weight: 64.03

Cross-references
- CAS: 75-38-7
- PubChem: 124490219
- ChEBI: 82550
